Curated chemical-gene interactions, Comparative Toxicogenomics Database
Organism: Rattus norvegicus

Interactions in context:
- the compound promotes the reaction [Adenosine Triphosphate results in increased activity of P2RX2 protein] (PMID 16190872)

Compound: palladium chloride (MeSH C008756)
